Pathway figure: The macrophage-to-myofibroblast transition in renal fibrosis
Paper: The role of the macrophage-to-myofibroblast transition in renal fibrosis. Jia Wei, et al. Front Immunol. 2022;13:934377. PMC9389037, F1
Possible Homo sapiens genes, matched automatically to the figure's text: STAT6, JAK3, SMAD2, SMAD3, SMAD4, SRC
Possible Mus musculus genes, matched automatically to the figure's text: Stat6, Il4ra, Jak3, Smad2, Smad3, Smad4, Src, Tgfbr2

Caption: Cellular alteration and signaling pathway of macrophage-to-myofibroblast transition (MMT) in renal fibrosis. The macrophages derived from bone marrow differentiate to myofibroblasts, which produce excessive extracellular matrix and progressively cause structural and functional impairment of the kidney. Macrophage-to-myofibroblast transition plays a crucial role in renal fibrosis through multiple mechanisms, including triggering the transforming growth factor-β1 (TGF-β1)/Smad3 signaling pathways and natural killer T cells (NKT)/IL-4 signaling pathways. Activated NKT cells produce excessive IL-4, which subsequently combines with IL-4 receptor α and triggers the JAK3/STAT6 signaling to enhance the transformation of myofibroblasts. TGF-β binds to the TGF-β receptor complex and then phosphorylates the Smad family complex and finally activates the Src-centric gene network in bone marrow-derived macrophages to promote the MMT process. .
